Organism: Homo sapiens

Receptors in cell-cell communication lists:
[this ligand] (Receptor-type tyrosine-protein phosphatase mu): listed by CellChatDB v2, ConnectomeDB2025, ICELLNET v2, NicheNet v1, NicheNet v2, connectomeDB2020; [this ligand] signalling; cell-cell contact; KEGG: hsa04514; Cell adhesion; plasma membrane ligand; PMID 8394372
CDH1 (Cadherin-1): listed by Baccin 2019 (via LIANA), NicheNet v2; most lists have ligand and receptor the other way round
SIGLEC10 (Sialic acid-binding Ig-like lectin 10): listed by Cellinker (via LIANA), NicheNet v2
CDH4 (Cadherin-4): listed by NicheNet v1; predicted
PTPRA (Receptor-type tyrosine-protein phosphatase alpha): listed by NicheNet v1; predicted
PTPRK (Receptor-type tyrosine-protein phosphatase kappa): listed by NicheNet v1; predicted
PTPRS (Receptor-type tyrosine-protein phosphatase S): listed by NicheNet v1; predicted
RACK1 (Small ribosomal subunit protein RACK1): listed by NicheNet v1; predicted

Ligand: PTPRM
Protein name: Receptor-type tyrosine-protein phosphatase mu